Nme6 (MGI:MGI:1861676)
GO-CAM causal activity model. Organism: Mus musculus.

Other statements:
- Nme6 (located in mitochondrion) [high throughput direct assay: PMID 18614015]